Reaction: diphosphate + AMP + Selenomethionyl-tRNA(Met) = L-selenomethionine + ATP + elongator tRNAMet
Not balanced or not checked.

The same reaction in each source database:
- ModelSEED: ATP + 2 H+ + Selenomethionine + tRNA(Met) = PPi + AMP + Selenomethionyl-tRNA(Met)

Names: Selenomethionine:tRNAMet ligase (AMP-forming); R04773; methionine--tRNA ligase
EC numbers: 6.1.1.10 (methionine--tRNA ligase)
Source identifiers: ModelSEED rxn06781
MetaNetX MNXR148973
